phosphatidylethanolamine (18:0/18:4(5Z,9Z,12Z,15Z)) (cpd30463) in ModelSEED biochemistry

Formed in:
- H2O [inside] + ATP [inside] + phosphatidylethanolamine (18:0/18:4(5Z,9Z,12Z,15Z)) [inside] => ADP [inside] + Phosphate [inside] + H+ [inside] + phosphatidylethanolamine (18:0/18:4(5Z,9Z,12Z,15Z)) [outside] (rxn34432)
- 2 NADH + O2 + 2 H+ + phosphatidylethanolamine (18:0/18:3(5Z,9Z,12Z)) <=> 2 H2O + 2 NAD + phosphatidylethanolamine (18:0/18:4(5Z,9Z,12Z,15Z)) (rxn35015)
- L-2-Lysophosphatidylethanolamine + coniferonyl-coa <=> CoA + phosphatidylethanolamine (18:0/18:4(5Z,9Z,12Z,15Z)) (rxn35145)
Consumed in:
- H2O + phosphatidylethanolamine (18:0/18:4(5Z,9Z,12Z,15Z)) <=> L-2-Lysophosphatidylethanolamine + coniferonic acid (18:4(5Z,9Z,12Z,15Z)) (rxn35186)
- H2O + phosphatidylethanolamine (18:0/18:4(5Z,9Z,12Z,15Z)) <=> H+ + Aminoethanol + 1-octadecanoyl,2-(5Z,9Z,12Z,15Z)-octadecatetraenoyl-sn-glycerol 3-phosphate (rxn35199)